A biochemical reaction

Equation:
ITP + Itaconate + CoA <=> IDP + Orthophosphate + Itaconyl-CoA

Compounds:
Orthophosphate (C00009, H3PO4)
CoA (C00010, C21H36N7O16P3S)
ITP (C00081, C10H15N4O14P3)
IDP (C00104, C10H14N4O11P2)
Itaconate (C00490, C5H6O4)
Itaconyl-CoA (C00531, C26H40N7O19P3S)

Substrate-product pairs:
ITP / IDP (RC00002)
CoA / Itaconyl-CoA (RC00004)
Itaconate / Itaconyl-CoA (RC00014)

The reaction described above: itaconate:CoA ligase (IDP-forming)
KEGG reaction R02406

Enzymes:
succinate---CoA ligase (GDP-forming) (EC 6.2.1.4)
